Organism: Escherichia coli K-12

Transport
Homocarnosine [Periplasmic Space] + Adenosine triphosphate [Cytosol] + Water [Cytosol] => Homocarnosine [Cytosol] + Adenosine diphosphate [Cytosol] + Phosphate [Cytosol] + Hydrogen Ion [Cytosol]; enzyme in Inner Membrane

Subunits
Periplasmic dipeptide transport protein (dppA, UniProt P23847). Involved in transporter activity. Dipeptide-binding protein of a transport system that can be subject to osmotic shock. DppA is also required for peptide chemotaxis.
Dipeptide transport system permease protein dppB (dppB, UniProt P0AEF8). Involved in transporter activity. Part of the binding-protein-dependent transport system for dipeptides; probably responsible for the translocation of the substrate across the membrane.
Dipeptide transport ATP-binding protein dppD (dppD, UniProt P0AAG0). Involved in nucleotide binding. Part of the binding-protein-dependent transport system for dipeptides. Probably responsible for energy coupling to the transport system.
Dipeptide transport system permease protein dppC (dppC, UniProt P0AEG1). Involved in transporter activity. Part of the binding-protein-dependent transport system for dipeptides; probably responsible for the translocation of the substrate across the membrane.
Dipeptide transport ATP-binding protein dppF (dppF, UniProt P37313). Involved in nucleotide binding. Part of the binding-protein-dependent transport system for dipeptides. Probably responsible for energy coupling to the transport system.

Enzyme or complex: dipeptide ABC transporter